MNXR109639: R05503

Reaction: (Z)-1,2-dichloroethene (MNXM3235) = chloroethene (MNXM732238) + chloride (MNXM735978)
Not balanced or not checked.
EC numbers: 1.97.1.-

The same reaction in each source database:
- KEGG R05503: cis-1,2-Dichloroethene + 2 H+ <=> Vinyl chloride + Hydrochloric acid
- ModelSEED rxn03794 (R05503; cis-1,2-dichloroethene reductive dehalogenase activity; cis-1,2-dichloroethylene reductive dehalogenase activity): H+ + cis-1,2-Dichloroethene = Cl- + Chloroethylene
